Automatic matches of the figure's words to Homo sapiens gene names (unchecked): PF4V1, APOC1, PAMR1, COLEC11, IGFBP4, APOE, PISD, CXCL2, CCL13, MPZ, CCR7, IGFBP3, KCNG2, IGFBP5, CCL2, CXCL6, ZP1, CFB, RTP4, CXCL3, CMPK2, AMPH, C3, ELANE, INMT, TNFSF10, IDO1, CPZ, SELENBP1, LRG1, FGFR4, SMOC1, G0S2, PHYHD1, PLEKHG3, CYP26B1, BATF2, NGFR, PODN, PDE4B, CYP4X1, HELZ2, SP110, NGF, IFI44, ISG20, CEBPD, ADAMTS15, IFI35, TGFB3, CA11, USP18, RASL10B, UNC93B1, TLE2, ISG15, PARP10, RAB20, IFIT1, CD38, STAT2, CDH23, MX1, RSAD2, OAS3, OAS1, OASL, OAS2, SMTNL2, SLC15A3, IRF7, CHST7, GBP2, AP3B2, TRIM25, SAMD11, KCNE4, OLFM2, TNFRSF1B, RGMA, TXNIP, SOCS3, ENPP2, SPOCK2, GBP4, TRIM21, CLEC3B, DDIT4, CHST2, RNF213, THOC6, HSD11B1, ISYNA1, DTX3L, DACT2, THEMIS2, LGALS9, COXFA4L2, CRLF1, HES4, POLG, PDGFRL, PARP9

Caption: (A) String network–Each node represents a DEG; lines between nodes indicate known protein-protein interactions. Nodes in blue and green correspond to type I or type II interferon pathways, respectively; Red corresponds to chemokine-mediated signaling pathway. (B) Table of select GO enrichments.
Paper: The Lyme disease bacterium, Borrelia burgdorferi, stimulates an inflammatory response in human choroid plexus epithelial cells. Derick Thompson, et al. PLoS One. 2020;15(7):e0234993. PMC7347220, F5
Pathway figure: Lyme disease bacterium, Borrelia burgdorferi, stimulates an inflammatory response in human choroid plexus epithelial cells
